# SNIP1
Organism: Homo sapiens
Identifier: Q8TAD8
Protein name: Smad nuclear-interacting protein 1

Regulation collected from pathway and interaction resources:
ATM (Serine-protein kinase ATM) acts on SNIP1 [SPIKE; PMID 17525332]
HIPK1 (Homeodomain-interacting protein kinase 1) acts on SNIP1 [HPRD, PhosphoPoint, SPIKE; PMID 15231748]
HIPK3 (Homeodomain-interacting protein kinase 3) acts on SNIP1 [HPRD, PhosphoPoint; PMID 15231748]
Signalling regulators without a cited paper, each activates SNIP1: AKT1 [PhosphoNetworks, Wang]
E2F4 (Transcription factor E2F4) regulates transcription of SNIP1 [ENCODE-proximal, HTRIdb, PAZAR, ReMap, DoRothEA confidence B; PMID 17531812, 21247883]
AR (Androgen receptor) regulates transcription of SNIP1 [HTRIdb; PMID 20610535]
hsa-miR-216a-3p targets the mRNA of SNIP1 [miRTarBase; PMID 31798627]
hsa-miR-29a-3p targets the mRNA of SNIP1 [miRTarBase; PMID 33150075]
Binding partners, no direction known: CLK2 [HINT, HuRI, IntAct; PMID 32707033, 33961781, 21516116, 25416956, 32296183]; CLK3 [HINT, HuRI, IntAct; PMID 33961781, 32296183]; CREBBP [CancerCellMap, HPRD, NetPath, SPIKE, Wang; PMID 10887155]; DVL2 [HPRD, SPIKE; PMID 16189514, 17145710]; EIF3C [HPRD, SPIKE; PMID 15231748]; EP300 [CancerCellMap, HPRD, NetPath, SPIKE, Wang; PMID 10887155]; FAF1 [HPRD, SPIKE; PMID 15231748]; FZD2 [Cui2007, Wang]; GMEB1 [HPRD, SPIKE; PMID 15231748]; MAX [HPRD, Lit-BM-17, SPIKE; PMID 17157259, 17145710]; MFAP1 [HuRI, IntAct; PMID 22365833, 32296183]; MYC [HPRD, IntAct, Lit-BM-17, SPIKE; PMID 17157259, 17145710]; NCBP3 [HINT, IntAct, Lit-BM-17; PMID 33961781, 22365833, 26186194]; PIAS1 [HINT, HPRD, SPIKE; PMID 27703003, 15231748]; PIAS4 [HPRD, SPIKE; PMID 15231748]; RNPS1 [HINT, IntAct, SPIKE; PMID 17353931, 33961781, 17145710]; SETDB1 [HPRD, SPIKE; PMID 15231748]; SF3B1 [HINT, HPRD, Lit-BM-17, SPIKE; PMID 29360106, 33243851, 33509932, 15231748, 22365833]; SNW1 [HINT, IntAct, Lit-BM-17; PMID 18794151, 29360106, 29361316, 33243851, 33509932, 22365833, 26186194]; SON [HPRD, SPIKE; PMID 15231748]; SP100 [HPRD, SPIKE; PMID 15231748]; SRPK2 [HuRI, IntAct, Lit-BM-17; PMID 22365833, 32296183, 26167880]; SRRM2 [HINT, IntAct, Lit-BM-17; PMID 33961781, 22365833, 26186194]; TDG [HPRD, SPIKE; PMID 15231748]; THRAP3 [HINT, IntAct; PMID 18794151, 33961781]; TOPORS [HPRD, SPIKE; PMID 15231748]; UBE2I [HPRD, SPIKE; PMID 15231748]; ZCCHC7 [HPRD, SPIKE; PMID 15231748]; ZMYM2 [HPRD, SPIKE; PMID 15231748]; ZMYM5 [HPRD, SPIKE; PMID 15231748]
Binding partners, no direction known: ZNF451 [HPRD, SPIKE; PMID 15231748]

Intercellular roles and location: intracellular
NetPath pathways: Transforming growth factor beta (TGF-beta) receptor
SignaLink pathways: TGF